# transposase, IS5 family
KEGG ortholog K07481

[Genes in model organisms]
- Escherichia coli K-12 MG1655: insH1, insH2, insH3, insH4, insH5, insH6, insH7, insH8, insH9, insH10, insH11, insH21
- Mycobacterium tuberculosis H37Rv: Rv2961, Rv3386, Rv3387
